Pathway figure: Intracellular fatty acid metabolism
Paper: Obesity and Cancer Progression: Is There a Role of Fatty Acid Metabolism?. Seher Balaban, et al. Biomed Res Int. 2015;2015:274585. PMC4383231, F1
Candidate Homo sapiens genes, from OCR of the figure and alias matching: CD36, LPL, GPAT4, GPAT3, LPA, MAG, GPAT2

Caption: Intracellular fatty acid metabolism. A simplified cartoon of fatty acid metabolism pathways. Fatty acids are transported in the circulation as triacylglycerol (TAG) in lipoproteins and hydrolyzed by lipoprotein lipase (LPL) or they are bound to albumin and are transported across the plasma membrane. A CoA is ligated to fatty acid (FA), and the fatty acyl-CoA (FA-CoA) can enter the glycerolipid synthesis pathway for storage or the mitochondria for oxidation. ACS, acyl-CoA synthase; AGPAT, acyl-CoA: acylglycerol-3-phosphate acyltransferase; ATGL, adipose triglyceride lipase; DAG, diacylglycerol; DGAT, diacylglycerol acyltransferase; GPAT, glycerol-3-phosphate acyltransferase; HSL, hormone-sensitive lipase; LPA, lysophosphatidic acid; MAG, monoacylglycerol; MAGL, monoacylglycerol lipase; PA, phosphatidic acid.
